# histone-binding protein RBBP4
KEGG ortholog K10752
Symbol: RBBP4, HAT2, CAF1, MIS16

Pathways
ATP-dependent chromatin remodeling (map03082)
Polycomb repressive complex (map03083)
Cellular senescence (map04218)

Functional classification
KEGG Orthology (KO) > Brite Hierarchies > Protein families: genetic information processing > Chromosome and associated proteins
Chromosome and associated proteins > Eukaryotic type > Nucleosome assembly factors > Histone chaperones > CAF-1
Chromosome and associated proteins > Eukaryotic type > Histone modification proteins > HAT complexes > HATB complex
Chromosome and associated proteins > Eukaryotic type > Histone modification proteins > HDAC complexes > Sin3A-HDAC complex
Chromosome and associated proteins > Eukaryotic type > Histone modification proteins > Polycomb repressive complex (PRC) and associated proteins > PRC2.1
Chromosome and associated proteins > Eukaryotic type > Histone modification proteins > Polycomb repressive complex (PRC) and associated proteins > PRC2.2
Chromosome and associated proteins > Eukaryotic type > Centromeric chromatin formation proteins > Kinetochore proteins > MIS16-MIS18 complex
Chromosome and associated proteins > Eukaryotic type > Heterochromatin formation proteins > Other heterochromatin formation proteins
Chromosome and associated proteins > Eukaryotic type > Chromatin remodeling factors > NuRD complex
Chromosome and associated proteins > Eukaryotic type > Chromatin remodeling factors > NuRF complex
Chromosome and associated proteins > Eukaryotic type > Chromatin remodeling factors > NuRF complex (fruit fly)

Genes in model organisms
Homo sapiens (human): RBBP4
Mus musculus (house mouse): Rbbp4
Drosophila melanogaster (fruit fly): Caf1-55
Caenorhabditis elegans (nematode): rba-1, lin-53
Saccharomyces cerevisiae (budding yeast): MSI1, HAT2
Arabidopsis thaliana (thale cress): MSI2, FVE, NFC5, MSI3, MSI1
Rattus norvegicus (rat): Rbbp4l1, Rbbp4
Danio rerio (zebrafish): rbbp4, rbbp7
Schizosaccharomyces pombe (fission yeast): mis16, pcf3, prw1
Oryza sativa japonica (Japanese rice): 4327826, MSI1, 4347727

References
Zhang Q et al. Histone binding protein RbAp48 interacts with a complex of CREB binding protein and phosphorylated CREB. Mol Cell Biol 20:4970-8 (2000) doi:10.1128/MCB.20.14.4970-4978.2000
Ai X and Parthun MR. The nuclear Hat1p/Hat2p complex: a molecular link between type B histone acetyltransferases and chromatin assembly. Mol Cell 14:195-205 (2004) doi:10.1016/S1097-2765(04)00184-4
Qian YW et al. A retinoblastoma-binding protein related to a negative regulator of Ras in yeast. Nature 364:648-52 (1993) PMID:8350924
